Left side:
- hexan-1-ol: CHEBI:87393; formula C6H14O, charge 0; SMILES CCCCCCO
- 2 x Fe(III)-[cytochrome c]: GENERIC:14399; reactive part Fe(3+) (CHEBI:29034)
Right side:
- hexanal: CHEBI:88528; formula C6H12O, charge 0; SMILES CCCCCC=O
- 2 x Fe(II)-[cytochrome c]: GENERIC:10350; reactive part Fe(2+) (CHEBI:29033)
- 2 x H(+) [hydron]: CHEBI:15378; formula H, charge 1; SMILES [H+]
Reaction SMILES (left to right): CCCCCCO.[Fe+3].[Fe+3]>>[H]C(=O)CCCCC.[Fe+2].[Fe+2].[H+].[H+]
Status: approved, chemically balanced.

Enzymes curated in Swiss-Prot (2 proteins, 1 organisms):
- Pseudomonas putida (strain ATCC 47054 / DSM 6125 / CFBP 8728 / NCIMB 11950 / KT2440): pedH, Quinoprotein alcohol dehydrogenase PedH (Q88JH0; physiological direction left-to-right; curator inference; PMID:28655819); pedE, Quinoprotein alcohol dehydrogenase PedE (Q88JH5; physiological direction left-to-right; curator inference; PMID:28655819)

Literature: PMID:28655819

These participants make up RHEA:79331: hexan-1-ol + 2 Fe(III)-[cytochrome c] = hexanal + 2 Fe(II)-[cytochrome c] + 2 H(+)
Gene Ontology function: GO:0052934 alcohol dehydrogenase (cytochrome c) activity
Specific form of: a primary alcohol + 2 Fe(III)-[cytochrome c] = an aldehyde + 2 Fe(II)-[cytochrome c] + 2 H(+) (RHEA:51020)
